Pathway: glycolysis
Organism: Borrelia recurrentis (strain A1)

Class: Carbohydrate degradation

Sub-pathway: D-glyceraldehyde 3-phosphate from glycerone phosphate
Step 1 of 1: Triosephosphate isomerase, gene tpiA (BRE_58), UniProt B5RQN4, EC 5.3.1.1
  D-glyceraldehyde 3-phosphate = dihydroxyacetone phosphate [RHEA:18585]
  Location: Cytoplasm
  Function: Involved in the gluconeogenesis. Catalyzes stereospecifically the conversion of dihydroxyacetone phosphate (DHAP) to D-glyceraldehyde-3-phosphate (G3P).
  Evidence for the pathway: by sequence model

Sub-pathway: pyruvate from D-glyceraldehyde 3-phosphate
Step 2 of 5: Phosphoglycerate kinase, gene pgk (BRE_59), UniProt B5RQN5, EC 2.7.2.3
  (2R)-3-phosphoglycerate + ATP = (2R)-3-phospho-glyceroyl phosphate + ADP [RHEA:14801]
  Location: Cytoplasm
  Evidence for the pathway: by sequence model
Step 3 of 5: 2,3-bisphosphoglycerate-dependent phosphoglycerate mutase, gene gpmA (BRE_664), UniProt B5RQ00, EC 5.4.2.11
  (2R)-2-phosphoglycerate = (2R)-3-phosphoglycerate [RHEA:15901]
  Evidence for the pathway: by sequence model
Step 4 of 5: Enolase, gene eno (BRE_340), UniProt B5RRF1, EC 4.2.1.11
  (2R)-2-phosphoglycerate = phosphoenolpyruvate + H2O [RHEA:10164]
  Cofactors: Mg(2+)
  Location: Cytoplasm. Secreted. Cell surface
  Function: Catalyzes the reversible conversion of 2-phosphoglycerate (2-PG) into phosphoenolpyruvate (PEP). It is essential for the degradation of carbohydrates via glycolysis.
  Evidence for the pathway: by sequence model
